Data on one enzyme class from the literature (BRENDA)

Natural substrates and products:
- L-galactonate + NAD+ -> D-tagaturonate + NADH + H+ (preferred substrate); Escherichia coli [Kuivanen 2014]
- L-gulonate + NAD+ -> D-fructuronate + NADH + H+; Escherichia coli [Kuivanen 2014]
- L-gulonate + NAD+ -> D-fructuronate + NADH + H+ (the enzyme participates in a pathway for L-gulonate degradation); Halomonas elongata, Halomonas elongata DSM 2581, Salmonella enterica subsp. enterica serovar Typhimurium, Escherichia coli [Wichelecki 2014, Cooper 1980]

Substrates and products:
- enzyme YjjN is an L-galactonate 5-dehydrogenase having activity also for L-gulonate. Reaction product identification by GC/MS analysis. No activity with substrates of similar structure, L-fuconate and L-lyxonate. And no activity with L-mannonate, L-rhamnonate, D-gulonate, D-galacturonate, D-glucuronate, D-gluconate, D-lyxonate, D-xylonate, D-ribonate, D-arabonate, D-mannonate, D-erythronate, D-glucose, D-xylitol, D-sorbitol, glucooctanic acid, and meso-galactarate. The hydroxyl group at the C6 seems to be essential for the activity; Escherichia coli [Kuivanen 2014]
- L-gulonate + NAD+ -> D-fructuronate + NADH + H+; Halomonas elongata, Halomonas elongata DSM 2581, Salmonella enterica subsp. enterica serovar Typhimurium, Escherichia coli [Wichelecki 2014, Cooper 1980]

Cofactors:
- no activity with NADP+; Escherichia coli [Kuivanen 2014]
- NAD+; Halomonas elongata, Escherichia coli [Wichelecki 2014, Kuivanen 2014]

Metals and ions:
- Zn2+ (required, zinc enzyme); Escherichia coli [Kuivanen 2014]

kcat:
- 1.8 s-1 for L-gulonate (pH 7.9, 25°C); Halomonas elongata [Wichelecki 2014]

kcat/KM:
- 0.6 mM-1 s-1 for L-gulonate (pH 7.9, 25°C); Halomonas elongata [Wichelecki 2014]

Function:
- evolution (YjjN belongs to the zinc-containing alcohol dehydrogenase family. This protein family contains dimeric or tetrameric proteins that coordinate two zinc atoms per subunit. Four conserved cysteine residues, that coordinate the zinc atoms and an aspartate residue predicting NAD+ specificity are found from the YjjN sequence (C92, C95, C98, C106, and D193)); Escherichia coli [Kuivanen 2014]
- metabolism (the enzyme catalyzes the first step in the hexuronate catabolism in Escherichia coli, overview); Escherichia coli [Kuivanen 2014]
- metabolism (the enzyme participates in a pathway for L-gulonate degradation); Halomonas elongata, Salmonella enterica subsp. enterica serovar Typhimurium, Escherichia coli [Wichelecki 2014, Cooper 1980]

Expression:
- up-regulated (transcription of yjjN is upregulated during growth on L-galactonate); Escherichia coli [Kuivanen 2014]

Source tissue:
- the strain O157:H7 shows the ability to grow on L-galactonate as a sole carbon source; Escherichia coli [Kuivanen 2014]

Variants:
- deletion of the gene results in a strain with the impaired ability to grow on L-galactonate as a sole carbon source; Escherichia coli [Kuivanen 2014]

pH optimum:
- 7.9 (assay at); Halomonas elongata [Wichelecki 2014]
- 8 (assay at); Salmonella enterica subsp. enterica serovar Typhimurium, Escherichia coli [Cooper 1980]
- 8 (with L-galactonate, recombinant enzyme); Escherichia coli [Kuivanen 2014]

pH range:
- 7-9 (the optimum pH for the activity with L-galactonate is pH 8.0 while the remaining activity at pH 7.0, pH 7.5, and pH 9.0 is 73%, 97%, and 0%, respectively); Escherichia coli [Kuivanen 2014]

Temperature optimum:
- 25 °C (assay at); Halomonas elongata [Wichelecki 2014]

Storage:
- 4°C, purified recombinant His-tagged enzyme, stability of enzyme YjjN seems to be rather poor since the activity of purified protein decreases dramatically when stored at 4°C overnight; Escherichia coli [Kuivanen 2014]

Cloning:
- gene yjjN, recombinant expression of His-tagged enzyme in Escherichia coli strain BL21(DH3); Escherichia coli [Kuivanen 2014]

Purification:
- recombinant His-tagged enzyme from Escherichia coli strain BL21(DH3) by nickel affinity chromatography; Escherichia coli [Kuivanen 2014]

Application:
- analysis (YjjN can be applied for a quantitative L-galactonate and L-gulonate detection in a coupled reaction with diaphorase); Escherichia coli [Kuivanen 2014]

Enzyme: EC 1.1.1.380: L-gulonate 5-dehydrogenase.
Synonyms: HeGulDH, L-gulonate oxidoreductase, YjjN
MetaCyc pathways: L-gulonate degradation
Protein:
- Escherichia coli, Salmonella enterica subsp. enterica serovar Typhimurium [Cooper 1980]
- lgoD (Q8XB60); Escherichia coli [Kuivanen 2014]
- rspB (E1V4Y1); Halomonas elongata, Halomonas elongata DSM 2581 [Wichelecki 2014]
Names used:
- HeGulDH; Halomonas elongata [Wichelecki 2014]
- L-gulonate oxidoreductase; Salmonella enterica subsp. enterica serovar Typhimurium, Escherichia coli [Cooper 1980]
- YjjN; Escherichia coli [Kuivanen 2014]

References:
[Wichelecki 2014] Wichelecki, D.; Vendiola, J.; Jones, A.; Al-Obaidi, N.; Almo, S.; Gerlt, J. Investigating the physiological roles of low-efficiency D-mannonate and D-gluconate dehydratases in the enolase superfamily: Pathways for the catabolism of L-gulonate and L-idonate (2014), Biochemistry, 53, 5692-5699.
[Cooper 1980] Cooper, R. The pathway for L-gulonate catabolism in Escherichia coli K-12 and Salmonella typhimurium LT-2 (1980), FEBS Lett., 115, 63-67.
[Kuivanen 2014] Kuivanen, J.; Richard, P. The yjjN of E. coli codes for an L-galactonate dehydrogenase and can be used for quantification of L-galactonate and L-gulonate (2014), Appl. Biochem. Biotechnol., 173, 1829-1835 .